A human disease entry

## Genes
  (LIS1/MDS) PAFAH1B1 (platelet activating factor acetylhydrolase 1b regulatory subunit 1)
  (LIS2) RELN (reelin)
  (LIS4) NDE1 (nudE neurodevelopment protein 1)
  (LIS5) LAMB1 (laminin subunit beta 1)
  (LIS6) KATNB1 (katanin regulatory subunit B1)
  (LIS7) CDK5 (cyclin dependent kinase 5)
  (LIS8) TMTC3 (transmembrane O-mannosyltransferase targeting cadherins 3)
  (LIS9) MACF1 (microtubule actin crosslinking factor 1)
  (LIS10) CEP85L (centrosomal protein 85L)
  (LISX1) DCX (doublecortin)
  (LISX2) ARX (aristaless related homeobox)

## Pathways
  PI3K-Akt signaling pathway (hsa04151)
  Integrin signaling (hsa04518)
  Focal adhesion (hsa04510)
  ECM-receptor interaction (hsa04512)

## Networks
  Regulation of kinetochore-microtubule interactions (nt06515)
  Cytoskeleton in neurons (nt06541)
  Integrin signaling (nt06548)

The disease described above: Lissencephaly
KEGG disease H00268
Category: Congenital malformation

Lissencephaly (LIS), literally meaning smooth brain, is a severe neuronal migration disorder that ranges from agyria/pachygyria to subcortical band heterotopia.

## Parent group
  Neuronal migration disorder

## Subgroups
  Miller-Dieker syndrome (MDS)

## Classification
  Human diseases in ICD-11 classification > 20 Developmental anomalies > Multiple developmental anomalies or syndromes > LD20  Syndromes with central nervous system anomalies as a major feature
  Pathway-based classification of diseases > Cellular processes > nt06548  Integrin signaling
  Pathway-based classification of diseases > Cellular processes > nt06515  Regulation of kinetochore-microtubule interactions
  Pathway-based classification of diseases > Cellular processes > nt06541  Cytoskeleton in neurons

## Cross-references
  ICD-11: LD20.1
  MeSH: D054082
  OMIM: 607432 257320 614019 615191 616212 616342 617255 618325 300067 300215 618873

## References
  Guerrini R and Marini C. Genetic malformations of cortical development. Exp Brain Res 173:322-33 (2006) doi:10.1007/s00221-006-0501-z
  Kerjan G and Gleeson JG. Genetic mechanisms underlying abnormal neuronal migration in classical lissencephaly. Trends Genet 23:623-30 (2007) doi:10.1016/j.tig.2007.09.003
  Spalice A et al. Neuronal migration disorders: clinical, neuroradiologic and genetics aspects. Acta Paediatr 98:421-33 (2009) doi:10.1111/j.1651-2227.2008.01160.x
  Bi W et al. Increased LIS1 expression affects human and mouse brain development. Nat Genet 41:168-77 (2009) PMID:19136950 [LIS1/MDS]
  Hong SE et al. Autosomal recessive lissencephaly with cerebellar hypoplasia is associated with human RELN mutations. Nat Genet 26:93-6 (2000) PMID:10973257 [LIS2]
  Bakircioglu M et al. The essential role of centrosomal NDE1 in human cerebral cortex neurogenesis. Am J Hum Genet 88:523-35 (2011) PMID:21529752 [LIS4]
  Radmanesh F et al. Mutations in LAMB1 cause cobblestone brain malformation without muscular or ocular abnormalities. Am J Hum Genet 92:468-74 (2013) PMID:23472759 [LIS5]
  Mishra-Gorur K et al. Mutations in KATNB1 cause complex cerebral malformations by disrupting asymmetrically dividing neural progenitors. Neuron 84:1226-39 (2014) PMID:25521378 [LIS6]
  Magen D et al. Autosomal recessive lissencephaly with cerebellar hypoplasia is associated with a loss-of-function mutation in CDK5. Hum Genet 134:305-14 (2015) PMID:25560765 [LIS7]
  Jerber J et al. Biallelic Mutations in TMTC3, Encoding a Transmembrane and TPR-Containing Protein, Lead to Cobblestone Lissencephaly. Am J Hum Genet 99:1181-1189 (2016) PMID:27773428 [LIS8]
  Dobyns WB et al. MACF1 Mutations Encoding Highly Conserved Zinc-Binding Residues of the GAR Domain Cause Defects in Neuronal Migration and Axon Guidance. Am J Hum Genet 103:1009-1021 (2018) PMID:30471716 [LIS9]
  Tsai MH et al. Pathogenic Variants in CEP85L Cause Sporadic and Familial Posterior Predominant Lissencephaly. Neuron 106:237-245.e8 (2020) PMID:32097630 [LIS10]
  Leger PL et al. The location of DCX mutations predicts malformation severity in X-linked lissencephaly. Neurogenetics 9:277-85 (2008) PMID:18685874 [LISX1]
  Kitamura K et al. Mutation of ARX causes abnormal development of forebrain and testes in mice and X-linked lissencephaly with abnormal genitalia in humans. Nat Genet 32:359-69 (2002) PMID:12379852 [LISX2]
